Equation: 4-CDP-2-C-methyl-D-erythritol 2-phosphate = 2-C-methyl-D-erythritol 2,4-cyclic diphosphate + CMP
Left side:
- 4-CDP-2-C-methyl-D-erythritol 2-phosphate [4-CDP-2-C-methyl-D-erythritol 2-phosphate(4−)]: CHEBI:57919; formula C14H22N3O17P3, charge -4; SMILES C[C@@](CO)(OP(=O)([O-])[O-])[C@H](O)COP(=O)([O-])OP(=O)([O-])OC[C@H]1O[C@@H](n2ccc(N)nc2=O)[C@H](O)[C@@H]1O
Right side:
- 2-C-methyl-D-erythritol 2,4-cyclic diphosphate [2-C-methyl-D-erythritol 2,4-cyclic diphosphate(2−)]: CHEBI:58483; formula C5H10O9P2, charge -2; SMILES C[C@@]1(CO)OP(=O)([O-])OP(=O)([O-])OC[C@H]1O
- CMP [cytidine 5'-monophosphate(2−)]: CHEBI:60377; formula C9H12N3O8P, charge -2; SMILES Nc1ccn([C@@H]2O[C@H](COP(=O)([O-])[O-])[C@@H](O)[C@H]2O)c(=O)n1
Reaction SMILES (left to right): C[C@@](CO)(OP(=O)([O-])[O-])[C@H](O)COP(=O)([O-])OP(=O)([O-])OC[C@H]1O[C@@H](N2C=CC(N)=NC2=O)[C@H](O)[C@@H]1O>>C[C@@]1(CO)OP(=O)([O-])OP(=O)([O-])OC[C@H]1O.NC1=NC(=O)N([C@@H]2O[C@H](COP(=O)([O-])[O-])[C@@H](O)[C@H]2O)C=C1
Status: approved, chemically balanced.

- Haemophilus influenzae (strain PittEE): ispF (A5UE60; by sequence model)
- Haemophilus influenzae (strain PittGG): ispF (A5UHG0; by sequence model)
- Hahella chejuensis (strain KCTC 2396): ispF (Q2SKW6; by sequence model)
- Halalkalibacterium halodurans (strain ATCC BAA-125 / DSM 18197 / FERM 7344 / JCM 9153 / C-125) (Bacillus halodurans): ispF (Q9KGF7; by sequence model)
- Halorhodospira halophila (strain DSM 244 / SL1) (Ectothiorhodospira halophila (strain DSM 244 / SL1)): ispF (A1WWY9; by sequence model)
- Halothermothrix orenii (strain H 168 / OCM 544 / DSM 9562): ispF (B8D0A0; by sequence model)
- Helicobacter acinonychis (strain Sheeba): ispDF (Q17WU1; by sequence model)
- Helicobacter hepaticus (strain ATCC 51449 / 3B1): ispDF (Q7VFU3; by sequence model)
- Helicobacter pylori (strain ATCC 700392 / 26695) (Campylobacter pylori): ispDF (O25664; by sequence model)
- Helicobacter pylori (strain DSM 105292 / G27): ispDF (B5Z6H4; by sequence model)
- Helicobacter pylori (strain HPAG1): ispDF (Q1CU78; by sequence model)
- Helicobacter pylori (strain J99 / ATCC 700824) (Campylobacter pylori J99): ispDF (Q9ZM19; by sequence model)
- Helicobacter pylori (strain P12): ispDF (B6JL03; by sequence model)
- Helicobacter pylori (strain Shi470): ispDF (B2USR1; by sequence model)
- Histophilus somni (strain 129Pt) (Haemophilus somnus): ispF (Q0I5H9; by sequence model)
- Histophilus somni (strain 2336) (Haemophilus somnus): ispF (B0URU8; by sequence model)
- Hydrogenobaculum sp. (strain Y04AAS1): ispF (B4U9N6; by sequence model)
- Hyphomonas neptunium (strain ATCC 15444): ispDF (Q0C0N0; by sequence model)
- Idiomarina loihiensis (strain ATCC BAA-735 / DSM 15497 / L2-TR): ispF (Q5QUC4; by sequence model)
- Jannaschia sp. (strain CCS1): ispDF (Q28Q60; by sequence model)
- Kineococcus radiotolerans (strain ATCC BAA-149 / DSM 14245 / SRS30216): ispF (A6W6E9; by sequence model)
- Klebsiella pneumoniae subsp. pneumoniae (strain ATCC 700721 / MGH 78578): ispF (A6TD38; by sequence model)
- Klebsiella variicola (strain 342) (Klebsiella pneumoniae): ispF (B5XV35; by sequence model)
- Koribacter versatilis (strain Ellin345): ispF (Q1IVA8; by sequence model)
- Kosmotoga olearia (strain ATCC BAA-1733 / DSM 21960 / TBF 19.5.1): ispF (C5CGG7; by sequence model)
- Lachnospira eligens (strain ATCC 27750 / DSM 3376 / VPI C15-48 / C15-B4) (Eubacterium eligens): ispF (C4Z3N3; by sequence model)
- Laribacter hongkongensis (strain HLHK9): ispF (C1D559; by sequence model)
- Lawsonia intracellularis (strain PHE/MN1-00): ispDF (Q1MR76; by sequence model)
- Leifsonia xyli subsp. xyli (strain CTCB07): ispDF (Q6ADI0; by sequence model)
- Leptospira biflexa serovar Patoc (strain Patoc 1 / ATCC 23582 / Paris): ispF (B0SJL7; by sequence model)
- Leptospira biflexa serovar Patoc (strain Patoc 1 / Ames): ispF (B0SAT2; by sequence model)
- Leptospira borgpetersenii serovar Hardjo-bovis (strain JB197): ispF (Q04VM3; by sequence model)
- Leptospira borgpetersenii serovar Hardjo-bovis (strain L550): ispF (Q04XV1; by sequence model)
- Leptospira interrogans serogroup Icterohaemorrhagiae serovar Lai (strain 56601): ispF (Q8F0A5; by sequence model)
- Leptospira interrogans serogroup Icterohaemorrhagiae serovar copenhageni (strain Fiocruz L1-130): ispF (Q72UP7; by sequence model)
- Listeria innocua serovar 6a (strain ATCC BAA-680 / CLIP 11262): ispF (Q92F39; by sequence model)
- Listeria monocytogenes serotype 4a (strain HCC23): ispF (B8DF19; by sequence model)
- Listeria monocytogenes serotype 4b (strain CLIP80459): ispF (C1KYG9; by sequence model)
- Listeria monocytogenes serotype 4b (strain F2365): ispF (Q724H6; by sequence model)
- Listeria monocytogenes serovar 1/2a (strain ATCC BAA-679 / EGD-e): ispF (Q8YAB4; by sequence model)
- Lysinibacillus sphaericus (strain C3-41): ispF (B1HNM6; by sequence model)
- Mannheimia succiniciproducens (strain KCTC 0769BP / MBEL55E): ispF (Q65Q79; by sequence model)
- Maricaulis maris (strain MCS10) (Caulobacter maris): ispDF (Q0APQ6; by sequence model)
- Marinobacter nauticus (strain ATCC 700491 / DSM 11845 / VT8) (Marinobacter aquaeolei): ispF (A1TZ51; by sequence model)
- Mesorhizobium japonicum (strain LMG 29417 / CECT 9101 / MAFF 303099) (Mesorhizobium loti (strain MAFF 303099)): ispDF (Q98MX9; by sequence model)
- Methylobacillus flagellatus (strain ATCC 51484 / DSM 6875 / VKM B-1610 / KT): ispF (Q1H2A2; by sequence model)
- Methylococcus capsulatus (strain ATCC 33009 / NCIMB 11132 / Bath): ispF (Q604M1; by sequence model)
- Moorella thermoacetica (strain ATCC 39073 / JCM 9320): ispF (Q2RFM1; by sequence model)
- Mycobacterium avium (strain 104): ispF (A0QAB4; by sequence model)
- Mycobacterium bovis (strain ATCC BAA-935 / AF2122/97): ispF (P65184; by sequence model)
- Mycobacterium bovis (strain BCG / Pasteur 1173P2): ispF (A1KPR7; by sequence model)
- Mycobacterium bovis (strain BCG / Tokyo 172 / ATCC 35737 / TMC 1019): ispF (C1AI40; by sequence model)
- Mycobacterium leprae (strain Br4923): ispF (B8ZUA8; by sequence model)
- Mycobacterium leprae (strain TN): ispF (Q9CCW5; by sequence model)
- Mycobacterium marinum (strain ATCC BAA-535 / M): ispF (B2HJ22; by sequence model)
- Mycobacterium tuberculosis (strain ATCC 25177 / H37Ra): ispF (A5U8Q6; by sequence model)
- Mycobacterium tuberculosis (strain CDC 1551 / Oshkosh): ispF (P9WKG4; by sequence model)
- Mycobacteroides abscessus (strain ATCC 19977 / DSM 44196 / CCUG 20993 / CIP 104536 / JCM 13569 / NCTC 13031 / TMC 1543 / L948) (Mycobacterium abscessus): ispF (B1MGY4; by sequence model)
- Mycolicibacterium paratuberculosis (strain ATCC BAA-968 / K-10) (Mycobacterium paratuberculosis): ispF (Q743W4; by sequence model)
- Mycolicibacterium vanbaalenii (strain DSM 7251 / JCM 13017 / BCRC 16820 / KCTC 9966 / NRRL B-24157 / PYR-1) (Mycobacterium vanbaalenii): ispF (A1TG10; by sequence model)
- Mycoplasmoides gallisepticum (strain R(low / passage 15 / clone 2)) (Mycoplasma gallisepticum): ispF (Q7NC56; by sequence model)
- Natranaerobius thermophilus (strain ATCC BAA-1301 / DSM 18059 / JW/NM-WN-LF): ispF (B2A4B2; by sequence model)
- Neisseria gonorrhoeae (strain ATCC 700825 / FA 1090): ispF (Q5F830; by sequence model)
- Neisseria meningitidis serogroup A / serotype 4A (strain DSM 15465 / Z2491): ispF (Q9JTM4; by sequence model)
- Neisseria meningitidis serogroup B (strain ATCC BAA-335 / MC58): ispF (Q9JYM5; by sequence model)
- Neisseria meningitidis serogroup C (strain 053442): ispF (A9M0U6; by sequence model)
- Neisseria meningitidis serogroup C / serotype 2a (strain ATCC 700532 / DSM 15464 / FAM18): ispF (A1KUU9; by sequence model)
- Nitratidesulfovibrio vulgaris (strain ATCC 29579 / DSM 644 / CCUG 34227 / NCIMB 8303 / VKM B-1760 / Hildenborough) (Desulfovibrio vulgaris): ispDF (Q72C30; by sequence model)
- Nitratidesulfovibrio vulgaris (strain DP4) (Desulfovibrio vulgaris): ispDF (A1VDX6; by sequence model)
- Nitratiruptor sp. (strain SB155-2): ispDF (A6Q2K0; by sequence model)
- Nitrobacter hamburgensis (strain DSM 10229 / NCIMB 13809 / X14): ispDF (Q1QM99; by sequence model)
- Nitrobacter winogradskyi (strain ATCC 25391 / DSM 10237 / CIP 104748 / NCIMB 11846 / Nb-255): ispDF (Q3SSN8; by sequence model)
- Nitrosococcus oceani (strain ATCC 19707 / BCRC 17464 / JCM 30415 / NCIMB 11848 / C-107): ispF (Q3JCS8; by sequence model)
- Nitrosomonas europaea (strain ATCC 19718 / CIP 103999 / KCTC 2705 / NBRC 14298): ispF (Q82US7; by sequence model)
- Nitrosomonas eutropha (strain DSM 101675 / C91 / Nm57): ispF (Q0AGI1; by sequence model)
- Nitrosospira multiformis (strain ATCC 25196 / NCIMB 11849 / C 71): ispF (Q2Y752; by sequence model)
- Nocardia farcinica (strain IFM 10152): ispF (Q5Z2R2; by sequence model)
- Nocardioides sp. (strain ATCC BAA-499 / JS614): ispF (A1SNY6; by sequence model)
- Nostoc punctiforme (strain ATCC 29133 / PCC 73102): ispF (B2JA49; by sequence model)
- Nostoc sp. (strain PCC 7120 / SAG 25.82 / UTEX 2576): ispF (Q8YQF0; by sequence model)
- Novosphingobium aromaticivorans (strain ATCC 700278 / DSM 12444 / CCUG 56034 / CIP 105152 / NBRC 16084 / F199): ispDF (Q2G708; by sequence model)
- Oleidesulfovibrio alaskensis (strain ATCC BAA-1058 / DSM 17464 / G20) (Desulfovibrio alaskensis): ispDF (Q310X3; by sequence model)
- Oryza sativa subsp. japonica (Rice): ISPF (Q6EPN6; curator inference; PMID:29143298)
- Parabacteroides distasonis (strain ATCC 8503 / DSM 20701 / CIP 104284 / JCM 5825 / NCTC 11152): ispF (A6LF29; by sequence model)
- Paraburkholderia phymatum (strain DSM 17167 / CIP 108236 / LMG 21445 / STM815) (Burkholderia phymatum): ispF (B2JGK3; by sequence model)
- Paraburkholderia phytofirmans (strain DSM 17436 / LMG 22146 / PsJN) (Burkholderia phytofirmans): ispF (B2T3X3; by sequence model)
- Paraburkholderia xenovorans (strain LB400): ispF (Q13Z30; by sequence model)
- Paracoccus denitrificans (strain Pd 1222): ispDF (A1B890; by sequence model)
- Parafrankia sp. (strain EAN1pec): ispF (A8LF85; by sequence model)
- Paramagnetospirillum magneticum (strain ATCC 700264 / AMB-1) (Magnetospirillum magneticum): ispDF (Q2W4Q8; by sequence model)
- Parvibaculum lavamentivorans (strain DS-1 / DSM 13023 / NCIMB 13966): ispDF (A7HXV6; by sequence model)
- Pasteurella multocida (strain Pm70): ispF (P57954; by sequence model)
- Pectobacterium atrosepticum (strain SCRI 1043 / ATCC BAA-672) (Erwinia carotovora subsp. atroseptica): ispF (Q6D1B4; by sequence model)
- Pectobacterium carotovorum subsp. carotovorum (strain PC1): ispF (C6DDG1; by sequence model)
- Pelagibacter ubique (strain HTCC1062): ispDF (Q4FM31; by sequence model)
- Pelobacter propionicus (strain DSM 2379 / NBRC 103807 / OttBd1): ispF (A1AJY3; by sequence model)
- Pelodictyon phaeoclathratiforme (strain DSM 5477 / BU-1): ispF (B4SE23; by sequence model)
- Pelotomaculum thermopropionicum (strain DSM 13744 / JCM 10971 / SI): ispF (A5D5L5; by sequence model)
- Petrotoga mobilis (strain DSM 10674 / SJ95): ispF (A9BHL8; by sequence model)
- Phocaeicola vulgatus (strain ATCC 8482 / DSM 1447 / JCM 5826 / CCUG 4940 / NBRC 14291 / NCTC 11154) (Bacteroides vulgatus): ispF (A6L0V6; by sequence model)
- Photobacterium profundum (strain SS9): ispF (Q6LMT4; by sequence model)
- Photorhabdus laumondii subsp. laumondii (strain DSM 15139 / CIP 105565 / TT01) (Photorhabdus luminescens subsp. laumondii): ispF (Q7N8K6; by sequence model)
- Plasmodium falciparum (isolate 3D7): IspF (P62368; by similarity)
- Porphyromonas gingivalis (strain ATCC 33277 / DSM 20709 / CIP 103683 / JCM 12257 / NCTC 11834 / 2561): ispF (B2RGP8; by sequence model)
- Porphyromonas gingivalis (strain ATCC BAA-308 / W83): ispF (Q7MXX0; by sequence model)
- Prochlorococcus marinus (strain MIT 9215): ispF (A8G687; by sequence model)
- Prochlorococcus marinus (strain MIT 9312): ispF (Q319L1; by sequence model)
- Prosthecochloris aestuarii (strain DSM 271 / SK 413): ispF (B4S5L1; by sequence model)
- Proteus mirabilis (strain HI4320): ispF (B4F226; by sequence model)
- Pseudarthrobacter chlorophenolicus (strain ATCC 700700 / DSM 12829 / CIP 107037 / JCM 12360 / KCTC 9906 / NCIMB 13794 / A6) (Arthrobacter chlorophenolicus): ispF (B8HCR6; by sequence model)
- Pseudoalteromonas atlantica (strain T6c / ATCC BAA-1087): ispF (Q15P30; by sequence model)
- Pseudoalteromonas translucida (strain TAC 125): ispF (Q3IDQ5; by sequence model)
- Pseudomonas aeruginosa (strain ATCC 15692 / DSM 22644 / CIP 104116 / JCM 14847 / LMG 12228 / 1C / PRS 101 / PAO1): ispF (P57708; by sequence model)
- Pseudomonas aeruginosa (strain LESB58): ispF (B7V8C1; by sequence model)
- Pseudomonas aeruginosa (strain UCBPP-PA14): ispF (Q02R99; by sequence model)
- Pseudomonas entomophila (strain DSM 28517 / CCUG 61470 / CECT 7985 / L48): ispF (Q1I652; by sequence model)
- Pseudomonas fluorescens (strain ATCC BAA-477 / NRRL B-23932 / Pf-5): ispF (Q4KHF0; by sequence model)
- Pseudomonas fluorescens (strain Pf0-1): ispF (Q3KH86; by sequence model)
- Pseudomonas fluorescens (strain SBW25): ispF (C3K703; by sequence model)
- Pseudomonas paraeruginosa (strain DSM 24068 / PA7) (Pseudomonas aeruginosa (strain PA7)): ispF (A6V1G1; by sequence model)
- Pseudomonas putida (strain ATCC 47054 / DSM 6125 / CFBP 8728 / NCIMB 11950 / KT2440): ispF (Q88MF3; by sequence model)
- Pseudomonas putida (strain ATCC 700007 / DSM 6899 / JCM 31910 / BCRC 17059 / LMG 24140 / F1): ispF (A5W823; by sequence model)
- Pseudomonas putida (strain GB-1): ispF (B0KSC5; by sequence model)
- Pseudomonas putida (strain W619): ispF (B1JB32; by sequence model)
- Pseudomonas savastanoi pv. phaseolicola (strain 1448A / Race 6) (Pseudomonas syringae pv. phaseolicola (strain 1448A / Race 6)): ispF (Q48F85; by sequence model)
- Pseudomonas syringae pv. syringae (strain B728a): ispF (Q4ZWQ2; by sequence model)
- Pseudomonas syringae pv. tomato (strain ATCC BAA-871 / DC3000): ispF (Q886L7; by sequence model)
- Psychrobacter arcticus (strain DSM 17307 / VKM B-2377 / 273-4): ispF (Q4FSB5; by sequence model)
- Psychrobacter cryohalolentis (strain ATCC BAA-1226 / DSM 17306 / VKM B-2378 / K5): ispF (Q1QBM3; by sequence model)
- Ralstonia nicotianae (strain ATCC BAA-1114 / GMI1000) (Ralstonia solanacearum): ispF (Q8XYW2; by sequence model)
- Ralstonia pickettii (strain 12J): ispF (B2UFT6; by sequence model)
- Rhizobium etli (strain ATCC 51251 / DSM 11541 / JCM 21823 / NBRC 15573 / CFN 42): ispDF (Q2K8V5; by sequence model)
- Rhizobium etli (strain CIAT 652): ispDF (B3PYS4; by sequence model)
- Rhizobium johnstonii (strain DSM 114642 / LMG 32736 / 3841) (Rhizobium leguminosarum bv. viciae): ispDF (Q1MH21; by sequence model)
- Rhizobium leguminosarum bv. trifolii (strain WSM2304): ispDF (B5ZNB6; by sequence model)
- Rhizobium meliloti (strain 1021) (Ensifer meliloti) (Sinorhizobium meliloti): ispDF (Q92Q90; by sequence model)
- Rhizobium rhizogenes (strain K84 / ATCC BAA-868) (Agrobacterium radiobacter): ispDF (B9JF01; by sequence model)
- Rhizorhabdus wittichii (strain DSM 6014 / CCUG 31198 / JCM 15750 / NBRC 105917 / EY 4224 / RW1) (Sphingomonas wittichii): ispDF (A5V2U9; by sequence model)
- Rhodobacter capsulatus (strain ATCC BAA-309 / NBRC 16581 / SB1003): ispDF (Q08113; by sequence model)
- Rhodococcus erythropolis (strain PR4 / NBRC 100887): ispF (C0ZPR8; by sequence model)
- Rhodococcus jostii (strain RHA1): ispF (Q0S889; by sequence model)
- Rhodococcus opacus (strain B4): ispF (C1BAC3; by sequence model)
- Rhodopirellula baltica (strain DSM 10527 / NCIMB 13988 / SH1): ispF (Q7UU80; by sequence model)
- Rhodopseudomonas palustris (strain ATCC BAA-98 / CGA009): ispDF (Q6N6M5; by sequence model)
- Rhodopseudomonas palustris (strain BisA53): ispDF (Q07MZ2; by sequence model)
- Rhodopseudomonas palustris (strain BisB18): ispDF (Q214R1; by sequence model)
- Rhodopseudomonas palustris (strain BisB5): ispDF (Q137C3; by sequence model)
- Rhodopseudomonas palustris (strain HaA2): ispDF (Q2IW23; by sequence model)
- Rhodopseudomonas palustris (strain TIE-1): ispDF (B3QIL5; by sequence model)
- Rhodospirillum rubrum (strain ATCC 11170 / ATH 1.1.1 / DSM 467 / LMG 4362 / NCIMB 8255 / S1): ispDF (Q2RTS1; by sequence model)
- Roseobacter denitrificans (strain ATCC 33942 / OCh 114) (Erythrobacter sp. (strain OCh 114)) (Roseobacter denitrificans): ispF (Q165P5; by sequence model)
- Rubrobacter xylanophilus (strain DSM 9941 / JCM 11954 / NBRC 16129 / PRD-1): ispF (Q1AU09; by sequence model)
- Ruegeria pomeroyi (strain ATCC 700808 / DSM 15171 / DSS-3) (Silicibacter pomeroyi): ispDF (Q5LRN5; by sequence model)
- Ruegeria sp. (strain TM1040) (Silicibacter sp.): ispDF (Q1GGW9; by sequence model)
- Saccharophagus degradans (strain 2-40 / ATCC 43961 / DSM 17024): ispF (Q21LB9; by sequence model)
- Salinibacter ruber (strain DSM 13855 / M31): ispF (Q2S211; by sequence model)
- Salinispora arenicola (strain CNS-205): ispF (A8M7S7; by sequence model)
- Salinispora tropica (strain ATCC BAA-916 / DSM 44818 / JCM 13857 / NBRC 105044 / CNB-440): ispF (A4XCN1; by sequence model)
- Salmonella agona (strain SL483): ispF (B5F410; by sequence model)
- Salmonella arizonae (strain ATCC BAA-731 / CDC346-86 / RSK2980): ispF (A9MF29; by sequence model)
- Salmonella choleraesuis (strain SC-B67): ispF (Q57KJ5; by sequence model)
- Salmonella dublin (strain CT_02021853): ispF (B5FTS4; by sequence model)
- Salmonella enteritidis PT4 (strain P125109): ispF (B5QW17; by sequence model)
- Salmonella gallinarum (strain 287/91 / NCTC 13346): ispF (B5RDQ2; by sequence model)
- Salmonella heidelberg (strain SL476): ispF (B4TFW6; by sequence model)
- Salmonella newport (strain SL254): ispF (B4T456; by sequence model)
- Salmonella paratyphi A (strain AKU_12601): ispF (B5BEY3; by sequence model)
- Salmonella paratyphi A (strain ATCC 9150 / SARB42): ispF (Q5PEG2; by sequence model)
- Salmonella paratyphi B (strain ATCC BAA-1250 / SPB7): ispF (A9N2D2; by sequence model)
- Salmonella paratyphi C (strain RKS4594): ispF (C0PXA6; by sequence model)
- Salmonella schwarzengrund (strain CVM19633): ispF (B4TTW0; by sequence model)
- Salmonella typhi: ispF (Q8Z472; by sequence model)
- Salmonella typhimurium (strain LT2 / SGSC1412 / ATCC 700720): ispF (Q8ZMF7; by sequence model)
- Serratia proteamaculans (strain 568): ispF (A8G9Z3; by sequence model)
- Shewanella amazonensis (strain ATCC BAA-1098 / SB2B): ispF (A1S4E0; by sequence model)
- Shewanella baltica (strain OS155 / ATCC BAA-1091): ispF (A3D792; by sequence model)
- Shewanella baltica (strain OS185): ispF (A6WR25; by sequence model)
- Shewanella baltica (strain OS195): ispF (A9KYG7; by sequence model)
- Shewanella baltica (strain OS223): ispF (B8E8T4; by sequence model)
- Shewanella denitrificans (strain OS217 / ATCC BAA-1090 / DSM 15013): ispF (Q12PZ1; by sequence model)
- Shewanella frigidimarina (strain NCIMB 400): ispF (Q086A7; by sequence model)
- Shewanella halifaxensis (strain HAW-EB4): ispF (B0TK07; by sequence model)
- Shewanella loihica (strain ATCC BAA-1088 / PV-4): ispF (A3QC80; by sequence model)
- Shewanella oneidensis (strain ATCC 700550 / JCM 31522 / CIP 106686 / LMG 19005 / NCIMB 14063 / MR-1): ispF (Q8EBR3; by sequence model)
- Shewanella pealeana (strain ATCC 700345 / ANG-SQ1): ispF (A8H1S8; by sequence model)
- Shewanella piezotolerans (strain WP3 / JCM 13877): ispF (B8CJP9; by sequence model)
- Shewanella putrefaciens (strain CN-32 / ATCC BAA-453): ispF (A4Y940; by sequence model)
- Shewanella sediminis (strain HAW-EB3): ispF (A8FST1; by sequence model)
- Shewanella sp. (strain ANA-3): ispF (A0KU85; by sequence model)
- Shewanella sp. (strain MR-4): ispF (Q0HL69; by sequence model)
- Shewanella sp. (strain MR-7): ispF (Q0HXG7; by sequence model)
- Shewanella sp. (strain W3-18-1): ispF (A1RHF6; by sequence model)
- Shewanella woodyi (strain ATCC 51908 / MS32): ispF (B1KPT3; by sequence model)
- Shigella boydii serotype 18 (strain CDC 3083-94 / BS512): ispF (B2TZI5; by sequence model)
- Shigella boydii serotype 4 (strain Sb227): ispF (Q31XA8; by sequence model)
- Shigella dysenteriae serotype 1 (strain Sd197): ispF (Q32CI4; by sequence model)
- Shigella flexneri: ispF (P62619; by sequence model)
- Shigella flexneri serotype 5b (strain 8401): ispF (Q0T1H7; by sequence model)
- Shigella sonnei (strain Ss046): ispF (Q3YYB6; by sequence model)
- Shouchella clausii (strain KSM-K16) (Alkalihalobacillus clausii): ispF (Q5WLT6; by sequence model)
- Sinorhizobium medicae (strain WSM419) (Ensifer medicae): ispDF (A6U8F8; by sequence model)
- Sodalis glossinidius (strain morsitans): ispF (Q2NVM3; by sequence model)
- Solibacter usitatus (strain Ellin6076): ispF (Q027G2; by sequence model)
- Solidesulfovibrio magneticus (strain ATCC 700980 / DSM 13731 / RS-1) (Desulfovibrio magneticus): ispDF (C4XSW4; by sequence model)
- Sphingopyxis alaskensis (strain DSM 13593 / LMG 18877 / RB2256) (Sphingomonas alaskensis): ispDF (Q1GTN0; by sequence model)
- Streptomyces avermitilis (strain ATCC 31267 / DSM 46492 / JCM 5070 / NBRC 14893 / NCIMB 12804 / NRRL 8165 / MA-4680): ispF (Q82GC9; by sequence model)
- Streptomyces coelicolor (strain ATCC BAA-471 / A3(2) / M145): ispF (Q9L0Q7; by sequence model)
- Streptomyces griseus subsp. griseus (strain JCM 4626 / CBS 651.72 / NBRC 13350 / KCC S-0626 / ISP 5235): ispF (B1VS88; by sequence model)
- Stutzerimonas stutzeri (strain A1501) (Pseudomonas stutzeri): ispF (A4VJV0; by sequence model)
- Sulfurimonas denitrificans (strain ATCC 33889 / DSM 1251) (Thiomicrospira denitrificans (strain ATCC 33889 / DSM 1251)): ispDF (Q30QG7; by sequence model)
- Sulfurovum sp. (strain NBC37-1): ispDF (A6Q7M3; by sequence model)
- Symbiobacterium thermophilum (strain DSM 24528 / JCM 14929 / IAM 14863 / T): ispF (Q67JP6; by sequence model)
- Synechococcus elongatus (strain ATCC 33912 / PCC 7942 / FACHB-805) (Anacystis nidulans R2): ispF (Q31P19; by sequence model)
- Synechococcus sp. (strain ATCC 27144 / PCC 6301 / SAUG 1402/1) (Anacystis nidulans): ispF (Q5N549; by sequence model)
- Synechococcus sp. (strain CC9311): ispF (Q0IC27; by sequence model)
- Synechococcus sp. (strain JA-2-3B'a(2-13)) (Cyanobacteria bacterium Yellowstone B-Prime): ispF (Q2JNA9; by sequence model)
- Synechococcus sp. (strain JA-3-3Ab) (Cyanobacteria bacterium Yellowstone A-Prime): ispF (Q2JXJ4; by sequence model)
- Synechocystis sp. (strain ATCC 27184 / PCC 6803 / Kazusa): ispF (P73426; by sequence model)
- Syntrophobacter fumaroxidans (strain DSM 10017 / MPOB): ispF (A0LIS1; by sequence model)
- Syntrophomonas wolfei subsp. wolfei (strain DSM 2245B / Goettingen): ispF (Q0AUF5; by sequence model)
- Syntrophotalea carbinolica (strain DSM 2380 / NBRC 103641 / GraBd1) (Pelobacter carbinolicus): ispF (Q3A8C7; by sequence model)
- Syntrophus aciditrophicus (strain SB): ispF (Q2LUT1; by sequence model)
- Thermobifida fusca (strain YX): ispF (Q47KT3; by sequence model)
- Thermosynechococcus vestitus (strain NIES-2133 / IAM M-273 / BP-1): ispF (Q8DHC4; by sequence model)
- Thermotoga maritima (strain ATCC 43589 / DSM 3109 / JCM 10099 / NBRC 100826 / MSB8): ispF (Q9WZB5; by sequence model)
- Thermotoga neapolitana (strain ATCC 49049 / DSM 4359 / NBRC 107923 / NS-E): ispF (B9KAZ0; by sequence model)
- Thermus thermophilus (strain ATCC BAA-163 / DSM 7039 / HB27): ispF (Q72HP8; by sequence model)
- Thioalkalivibrio sulfidiphilus (strain HL-EbGR7): ispF (B8GQ78; by sequence model)
- Thiobacillus denitrificans (strain ATCC 25259 / T1): ispF (Q3SK37; by sequence model)
- Treponema denticola (strain ATCC 35405 / DSM 14222 / CIP 103919 / JCM 8153 / KCTC 15104): ispF (Q73KC6; by sequence model)
- Treponema pallidum (strain DSM 117211 / Nichols): ispDF (O83525; by sequence model)
- Trichlorobacter lovleyi (strain ATCC BAA-1151 / DSM 17278 / SZ) (Geobacter lovleyi): ispF (B3E280; by sequence model)
- Trichormus variabilis (strain ATCC 29413 / PCC 7937) (Anabaena variabilis): ispF (Q3MC53; by sequence model)
- Tropheryma whipplei (strain TW08/27) (Whipple's bacillus): ispDF (Q83NK3; by sequence model)
- Tropheryma whipplei (strain Twist) (Whipple's bacillus): ispDF (Q83MX3; by sequence model)
- Verminephrobacter eiseniae (strain EF01-2): ispF (A1WR07; by sequence model)
- Vibrio campbellii (strain ATCC BAA-1116): ispF (A7MTS5; by sequence model)
- Vibrio cholerae serotype O1 (strain ATCC 39315 / El Tor Inaba N16961): ispF (Q9KUJ1; by sequence model)
- Vibrio cholerae serotype O1 (strain ATCC 39541 / Classical Ogawa 395 / O395): ispF (A5F9D7; by sequence model)
- Vibrio cholerae serotype O1 (strain M66-2): ispF (C3LS19; by sequence model)
- Vibrio parahaemolyticus serotype O3:K6 (strain RIMD 2210633): ispF (Q87LQ3; by sequence model)
- Vibrio vulnificus (strain CMCP6): ispF (Q8DC59; by sequence model)
- Vibrio vulnificus (strain YJ016): ispF (Q7MHQ5; by sequence model)
- Wigglesworthia glossinidia brevipalpis: ispF (Q8D224; by sequence model)
- Wolbachia pipientis wMel: ispDF (Q73G24; by sequence model)
- Wolbachia sp. subsp. Brugia malayi (strain TRS): ispDF (Q5GSM7; by sequence model)
- Wolinella succinogenes (strain ATCC 29543 / DSM 1740 / CCUG 13145 / JCM 31913 / LMG 7466 / NCTC 11488 / FDC 602W) (Vibrio succinogenes): ispDF (Q7MQW9; by sequence model)
- Xanthomonas campestris pv. campestris (strain 8004): ispF (Q4UTP5; by sequence model)
- Xanthomonas campestris pv. campestris (strain ATCC 33913 / DSM 3586 / NCPPB 528 / LMG 568 / P 25): ispF (Q8P9Z0; by sequence model)
- Xanthomonas campestris pv. campestris (strain B100): ispF (B0RU02; by sequence model)
- Xanthomonas citri pv. citri (strain 306): ispF (Q8PLR7; by sequence model)
- Xanthomonas euvesicatoria pv. vesicatoria (strain 85-10) (Xanthomonas campestris pv. vesicatoria): ispF (Q3BUS7; by sequence model)
- Xanthomonas oryzae pv. oryzae (strain KACC10331 / KXO85): ispF (Q5GYK7; by sequence model)
- Xanthomonas oryzae pv. oryzae (strain MAFF 311018): ispF (Q2P1L1; by sequence model)
- Xanthomonas oryzae pv. oryzae (strain PXO99A): ispF (B2SUA9; by sequence model)
- Xylella fastidiosa (strain 9a5c): ispF (Q9PDT5; by sequence model)
- Xylella fastidiosa (strain Temecula1 / ATCC 700964): ispF (Q87DY3; by sequence model)
- Yersinia enterocolitica serotype O:8 / biotype 1B (strain NCTC 13174 / 8081): ispF (A1JJT5; by sequence model)
- Yersinia pestis: ispF (Q8ZBP7; by sequence model)
- Yersinia pestis (strain Pestoides F): ispF (A4TPZ8; by sequence model)
- Yersinia pestis bv. Antiqua (strain Angola): ispF (A9R118; by sequence model)
- Yersinia pestis bv. Antiqua (strain Antiqua): ispF (Q1C477; by sequence model)
- Yersinia pestis bv. Antiqua (strain Nepal516): ispF (Q1CLR5; by sequence model)
- Yersinia pseudotuberculosis serotype I (strain IP32953): ispF (Q66EC2; by sequence model)
- Yersinia pseudotuberculosis serotype IB (strain PB1/+): ispF (B2K578; by sequence model)
- Yersinia pseudotuberculosis serotype O:1b (strain IP 31758): ispF (A7FLX7; by sequence model)
- Yersinia pseudotuberculosis serotype O:3 (strain YPIII): ispF (B1JJF7; by sequence model)
- Zymomonas mobilis subsp. mobilis (strain ATCC 31821 / ZM4 / CP4): ispDF (Q9RNZ1; by sequence model)

Literature: PMID:22839733, PMID:15233799, PMID:10694574, PMID:20189102, PMID:12499535

Enzyme classification: EC 4.6.1.12, 2-C-methyl-D-erythritol 2,4-cyclodiphosphate synthase
Gene Ontology function: GO:0008685 2-C-methyl-D-erythritol 2,4-cyclodiphosphate synthase activity
Cross-references: EcoCyc RXN0-302; MetaCyc RXN0-302; KEGG R05637
Comment: Published in: Studies on the nonmevalonate pathway: Formation of 2-C-methyl-D-erythritol 2,4-cyclodiphosphate from 2-phospho-4-(cytidine 5′-diphospho)-2-C-methyl-D-erythritol." Takagi, M., Kuzuyama, T., Kaneda, K., Watanabe, H., Dairi, T. and Seto, H. Tetrahedron Lett. 41 (2000) 3395–3398.
Rhea entry RHEA:23864. (part 2 of 2)
